Automatic matches of the figure's words to Homo sapiens gene names (unchecked): DGKA, NDUFAB1, PTCRA, DGAT1

Caption: Color codes: the orange block contains the triacylglycerol biosynthesis pathway; the green block contains gene manipulations for removal competing pathways in central carbon metabolism; the turquoise block contains the TCA cycle and the glyoxylate bypass pathway, which is shown in green arrows and activated through knockout of the regulatory repressor gene iclR.
Paper: Improving Fatty Acid Availability for Bio-Hydrocarbon Production in Escherichia coli by Metabolic Engineering. Fengming Lin, et al. PLoS One. 2013;8(10):e78595. PMC3798384, Figure 1
Pathway figure: Improving Fatty Acid Availability for Bio-Hydrocarbon Production in Escherichia coli by Metabolic Engineering
